A drug

Properties:
- Component: Ginseng, Poria sclerotium, Glycyrrhiza, Jujube, Ginger, (Atractylodes rhizome | Atractylodes lancea rhizome)

Efficacy:
- Antidiarrheal, Anti-emetic, Anti-inflammatory, Stomachic

This drug is Shikunshito.
KEGG drug D06974

Classification:
- Therapeutic category of drugs in Japan > 5  Crude drugs and Chinese medicine formulations > 52  Traditional Chinese medicines > 520  Traditional Chinese medicines > 5200  Traditional Chinese medicines
- Risk category of Japanese OTC drugs > Second-class OTC drugs > TCM formulas > Shikunshito
- Traditional Chinese Medicine in Japan > Formulas > Formulas for Qi > Formulas for replenishing Qi

Comment:
- Therapeutic category: 5200
- Product: D06974<JP>

Cross-references:
- PubChem: 51091316
